Sdcbp (MGI:MGI:1337026)
Organism: Mus musculus
Type: Gene Ontology causal activity model

Annotated activities:
- Sdcbp acts causally upstream of or within Ras protein signal transduction (occurs in granule cell) [PMID 15014045]
- Sdcbp has protein binding; input Ulk1 [PMID 15014045]